MNXR147371: N-acyl-D-glutamate amidohydrolase

Reaction: D-glutamate (MNXM331) + Carboxylate (MNXM739615) = an N-acyl-D-glutamate (MNXM736747) + H2O (WATER)
Not balanced or not checked.
EC numbers: 3.5.1.82 (N-acyl-D-glutamate deacylase)

The same reaction in each source database:
- KEGG R01581 (N-acyl-D-glutamate amidohydrolase): N-Acyl-D-glutamate + H2O <=> Carboxylate + D-Glutamate
